Pathway: malonyl-CoA biosynthesis
Organism: Spinacia oleracea (Spinach)

Class: Lipid metabolism

Sub-pathway: malonyl-CoA from acetyl-CoA
Step 1 of 1: Acetyl-coenzyme A carboxylase carboxyl transferase subunit beta, chloroplastic, gene accD, UniProt Q9M3L7, EC 2.1.3.15
  N(6)-carboxybiotinyl-L-lysyl-[protein] + acetyl-CoA = N(6)-biotinyl-L-lysyl-[protein] + malonyl-CoA [RHEA:54728]
  Cofactors: Zn(2+)
  Location: Plastid, chloroplast stroma
  Evidence for the pathway: by sequence model
